Organism: Mus musculus
Source: PhosphoSitePlus regulatory sites

Modified sites with a known effect (2):
- T29 phosphorylation: EKGGKHKtGPNLHGL | domain Cytochrom_C | function: protein stabilization; enzymatic activity, inhibited | PMID 27758862
- T50 phosphorylation: QAAGFSYtDANKNKG | domain Cytochrom_C | process: apoptosis, inhibited | PMID 35896004

Protein: Cycs (cytochrome c, somatic)
Protein type: Apoptosis; Mitochondrial; Oxidoreductase; PHOSPHATASE; Protein phosphatase, Ser/Thr (non-receptor)
UniProt: P62897
